MNXR121658: reaction in the MetaNetX namespace

Reaction: indole-3-acetyl-1D-myo-inositol (MNXM1106758) + D-galactose (MNXM1108176) = 5-O-(indol-3-ylacetyl-myo-inositol) D-galactoside (MNXM735229) + H2O (WATER)
Mass and charge balanced.
Compounds:
- indole-3-acetyl-1D-myo-inositol (MNXM1106758; chebi:15711), C16H19NO7, charge 0, SMILES O=C(CC1=CNC2=CC=CC=C12)O[C@@H]1[C@H](O)[C@H](O)[C@@H](O)[C@H](O)[C@H]1O
- D-galactose (MNXM1108176; chebi:4139), C6H12O6, charge 0, SMILES OC[C@H]1OC(O)[C@H](O)[C@@H](O)[C@H]1O
- 5-O-(indol-3-ylacetyl-myo-inositol) D-galactoside (MNXM735229; metacycM:5-O-INDOL-3-YLACETYL-MYO-ETCETERA), C22H29NO12, charge 0, SMILES O=C(CC1=CNC2=C1C=CC=C2)O[C@@H]1[C@H](O)[C@H](O)[C@@H](O)[C@H](O)[C@H]1O[C@@H]1O[C@H](CO)[C@H](O)[C@H](O)[C@H]1O
- H2O (WATER; mnx:WATER), H2O, charge 0, SMILES [H]O[H]
EC numbers: 3.2.1

The same reaction in each source database:
- MetaCyc RXN-3167: 5-O-(indol-3-ylacetyl-myo-inositol) D-galactoside + H2O => 1D-1-O-(indol-3-yl)acetyl-myo-inositol + D-galactopyranose
- ModelSEED rxn48448: H2O + 5-O-(Indol-3-ylacetyl-myo-inositol) D-galactoside = Galactose + Indole-3-acetyl-myo-inositol
